An enzyme

## Reaction
  UDP-N-acetyl-alpha-D-glucosamine + 3-O-(alpha-D-mannosyl)-L-threonyl-[protein] = UDP + 3-O-[N-acetyl-beta-D-glucosaminyl-(1->4)-alpha-D-mannosyl]-L-threonyl-[protein]

## Reactions in KEGG
  UDP-N-acetyl-D-glucosamine + G13027 <=> UDP + G13087 (R11407)
  UDP-N-acetyl-alpha-D-glucosamine + 3-O-(alpha-D-Mannosyl)-L-threonyl-[protein] <=> UDP + 3-O-[N-Acetyl-beta-D-glucosaminyl-(1->4)-alpha-D-mannosyl]-L-threonyl-[protein] (R10596)

## Substrates
  UDP-N-acetyl-alpha-D-glucosamine; 3-O-(alpha-D-mannosyl)-L-threonyl-[protein]

## Products
  UDP; 3-O-[N-acetyl-beta-D-glucosaminyl-(1->4)-alpha-D-mannosyl]-L-threonyl-[protein]

## Pathways
  Mannose type O-glycan biosynthesis (map00515)
  Metabolic pathways (map01100)

Name of this enzyme: protein O-mannose beta-1,4-N-acetylglucosaminyltransferase
EC 2.4.1.312
Class: Transferases > Glycosyltransferases > Hexosyltransferases
Systematic name: UDP-N-acetyl-alpha-D-glucosamine:alpha-D-mannosyl-threonyl-[protein] 4-beta-N-acetyl-D-glucosaminyltransferase
Also called: GTDC2 (gene name); POMGNT2

## Comment
  The human protein is involved in the formation of a phosphorylated trisaccharide on a threonine residue of alpha-dystroglycan, an extracellular peripheral glycoprotein that acts as a receptor for extracellular matrix proteins containing laminin-G domains.

## Orthologs
  protein O-mannose beta-1,4-N-acetylglucosaminyltransferase (POMGNT2, GTDC2, K18207): human POMGNT2

## History
  EC 2.4.1.312 created 2013

## References
  Yoshida-Moriguchi T et al. SGK196 is a glycosylation-specific O-mannose kinase required for dystroglycan function. Science 341:896-9 (2013) PMID:23929950
